Target: PRKCB
Organism: Homo sapiens
Identifier: P05771
Protein name: Protein kinase C beta type

Regulation collected from pathway and interaction resources:
- PRKCB (Protein kinase C beta type) activates PRKCB [BioGRID, HINT, HPRD, InnateDB, Kinexus, NetPath, PhosphoSite, SIGNOR, dbPTM, iPTMnet; PMID 16111671, 8749392, 11078718, 12721299, 17115692, 19920073, 8034666, 8327493, 18071308, 18088087, 2377895, 10490850, 12958364, 16356855, 10828076, 11006297, 15210597, 23311470, 24964046, 29695735]
- PDPK1 (3-phosphoinositide-dependent protein kinase 1) activates PRKCB [BioGRID, HPRD, PhosphoPoint, Reactome, SIGNOR, SPIKE, Wang, iPTMnet; PMID 11376011, 17115692, 15209375, 16189514, 9889098]
- PPP1CA (Serine/threonine-protein phosphatase PP1-alpha catalytic subunit) acts on PRKCB [DEPOD, Kinexus; PMID 7961910, 8749392, 17227757, 18071308, 18088087]
- GRK2 (G protein-coupled receptor kinase 2) acts on PRKCB [HINT, HPRD, PhosphoPoint, SPIKE; PMID 12679936, 29054428, 12456365, 16189514]
- PPP2CA (Serine/threonine-protein phosphatase 2A catalytic subunit alpha isoform) inhibits PRKCB [DEPOD, SIGNOR; PMID 15880462, 8749392]
- PPP2CB (Serine/threonine-protein phosphatase 2A catalytic subunit beta isoform) inhibits PRKCB [DEPOD, HPRD, HPRD-phos, SIGNOR; PMID 15880462, 8749392]
- PRKCA (Protein kinase C alpha type) acts on PRKCB [HINT, Reactome; PMID 32707033, 33961781]
- BLVRA (Biliverdin reductase A) activates PRKCB [HPRD, Kinexus, PhosphoSite, SIGNOR, SPIKE, iPTMnet, phosphoELM; PMID 17227757]
- DVL1P1 (Putative segment polarity protein dishevelled homolog DVL1P1) activates PRKCB [SIGNOR; PMID 23151663]
- PHLPP1 (PH domain leucine-rich repeat-containing protein phosphatase 1) inhibits PRKCB [DEPOD, IntAct, SIGNOR; PMID 18162466]
- PHLPP2 (PH domain leucine-rich repeat-containing protein phosphatase 2) inhibits PRKCB [DEPOD, SIGNOR; PMID 18162466]
- RBCK1+RNF31 complex inhibits PRKCB [SIGNOR; PMID 17069764]
- SYK (Tyrosine-protein kinase SYK) acts on PRKCB [Kinexus, iPTMnet; PMID 12881490]
- TRIM41 (E3 ubiquitin-protein ligase TRIM41) inhibits (majority of sources) or activates PRKCB [SIGNOR, Wang; PMID 17893151]
- TRPV1 (Transient receptor potential cation channel subfamily V member 1) activates PRKCB [SIGNOR; PMID 24920628]
- Signalling regulators without a cited paper, each activates PRKCB: ACVR2B, PXK [PhosphoNetworks, Wang]; BMX, ERBB4, FLT4, IL2, IL2RB, IL2RG, JAK1, JAK3, LCK, PDK2, PLCB2, PLCB3, PLCB4, RAPGEF5, VEGFC, VEGFD [Wang]; PLCB1, PLCG2 [KEGG, Wang]
- Signalling regulators without a cited paper, each inhibits PRKCB: INPP5D [NCI-PID, Wang]; SNCA [Wang]
- FOXP3 (Forkhead box protein P3) regulates transcription of PRKCB [HTRIdb; PMID 20554955]
- MITF (Microphthalmia-associated transcription factor) induces transcription of PRKCB [PAZAR, TRRUST, DoRothEA confidence A; PMID 16411896]
- RUNX1 (Runt-related transcription factor 1) induces transcription of PRKCB [DoRothEA-A, ExTRI, HTRI, HTRIdb, PAZAR, ReMap, DoRothEA confidence A; PMID 14561740]
- STAT3 (Signal transducer and activator of transcription 3) induces transcription of PRKCB [ExTRI, NTNU.Curated; PMID 24550541]
- Small molecules without a cited paper, each acts on PRKCB: 9829523 [CancerDrugsDB]
- Phosphorylation at Ser16 by PRKCB [HPRD, KEA, SIGNOR; PMID 8327493, 2377895]
- Phosphorylation at Thr17 by PRKCB [HPRD, KEA, PhosphoSite, SIGNOR; PMID 8327493, 2377895]
- Dephosphorylation at Thr500 by PPP2CA [SIGNOR; PMID 8749392]; PPP2CB [SIGNOR; PMID 8749392]
- Phosphorylation at Thr500 by PPP2CA [SIGNOR; PMID 8749392]; BLVRA [HPRD, PhosphoSite, SIGNOR, phosphoELM; PMID 17227757]; PDPK1 [Reactome, SIGNOR; PMID 17115692]; PPP2CB [SIGNOR; PMID 8749392]
- Phosphorylation at Thr634 by PRKCB [KEA; PMID 2377895]
- Phosphorylation at Thr635 by PRKCB [HPRD, KEA; PMID 8327493]
- Dephosphorylation at Thr641 by PPP2CA [SIGNOR; PMID 8749392]; PPP2CB [SIGNOR; PMID 8749392]
- Phosphorylation at Thr641 by PRKCB [KEA; PMID 18088087]; PPP1CA [KEA; PMID 18088087]
- Phosphorylation at Thr642 by PPP2CA [SIGNOR; PMID 8749392]; PRKCB [Reactome, SIGNOR; PMID 17115692]; PPP2CB [SIGNOR; PMID 8749392]
- Dephosphorylation at Ser660 by PPP2CA [SIGNOR; PMID 15880462]; PPP2CB [SIGNOR; PMID 15880462]; PHLPP1 [DEPOD; PMID 18162466]; PHLPP2 [DEPOD; PMID 18162466]
- Phosphorylation at Ser660 by PRKCB [HPRD, KEA, PhosphoSite; PMID 18071308]; PPP1CA [KEA; PMID 18071308]
- Dephosphorylation at Ser661 by PPP2CB [HPRD; PMID 8749392]; PHLPP1 [SIGNOR; PMID 18162466]; PHLPP2 [SIGNOR; PMID 18162466]
- Phosphorylation at Ser661 by PRKCB [Reactome, SIGNOR; PMID 10828076, 17115692]; PPP2CA [SIGNOR; PMID 15880462]; PPP2CB [SIGNOR; PMID 15880462]; PHLPP1 [SIGNOR; PMID 18162466]; PHLPP2 [SIGNOR; PMID 18162466]

Intercellular roles and location: intracellular, receptor
NetPath pathways: Advanced glycation end-products (AGE/RAGE); B cell receptor (BCR); Corticotropin-releasing hormone (CRH); Epidermal growth factor receptor (EGFR); Gastrin; Ghrelin; Interleukin-11 (IL-11); Kit Receptor; Oncostatin-M (OSM); Prolactin; Tumor necrosis factor (TNF) alpha; Wnt
SignaLink pathways: T-cell receptor